A compound

Properties
Formula: C11H14N2O2
Exact mass: 206.1055
Mol weight: 206.24

Pathways
Anticonvulsants (map07033)

Name of this compound: Phenylethylmalonamide
KEGG compound C07499
Also called: 2-Phenyl-2-ethylmalondiamide; PEMA

Cross-references
CAS: 7206-76-0
PubChem: 9702
NIKKAJI: J125.795A
